L-valine biosynthesis in Thermus thermophilus (strain ATCC BAA-163 / DSM 7039 / HB27)

Class: Amino-acid biosynthesis

Sub-pathway: L-valine from pyruvate
Step 2 of 4: Ketol-acid reductoisomerase (NADP(+)), gene ilvC (TT_C0850), UniProt Q72JC8, EC 1.1.1.86
  (2R)-2,3-dihydroxy-3-methylbutanoate + NADP(+) = (2S)-2-acetolactate + NADPH + H(+) [RHEA:22068]
  (2R,3R)-2,3-dihydroxy-3-methylpentanoate + NADP(+) = (S)-2-ethyl-2-hydroxy-3-oxobutanoate + NADPH + H(+) [RHEA:13493]
  Cofactors: Mg(2+)
  Function: Involved in the biosynthesis of branched-chain amino acids (BCAA). Catalyzes an alkyl-migration followed by a ketol-acid reduction of (S)-2-acetolactate (S2AL) to yield (R)-2,3-dihydroxy-isovalerate. In the isomerase reaction, S2AL is rearranged via a Mg-dependent methyl migration to produce 3-hydroxy-3-methyl-2-ketobutyrate (HMKB). In the reductase reaction, this 2-ketoacid undergoes a metal-dependent reduction by NADPH to yield (R)-2,3-dihydroxy-isovalerate.
  Evidence for the pathway: by sequence model
Step 3 of 4: Dihydroxy-acid dehydratase, gene ilvD (TT_C0871), UniProt Q72JA8, EC 4.2.1.9
  (2R)-2,3-dihydroxy-3-methylbutanoate => 3-methyl-2-oxobutanoate + H2O [RHEA:24809]
  (2R,3R)-2,3-dihydroxy-3-methylpentanoate => (S)-3-methyl-2-oxopentanoate + H2O [RHEA:27694]
  Cofactors: [2Fe-2S] cluster, Mg(2+)
  Function: Functions in the biosynthesis of branched-chain amino acids. Catalyzes the dehydration of (2R,3R)-2,3-dihydroxy-3-methylpentanoate (2,3-dihydroxy-3-methylvalerate) into 2-oxo-3-methylpentanoate (2-oxo-3-methylvalerate) and of (2R)-2,3-dihydroxy-3-methylbutanoate (2,3-dihydroxyisovalerate) into 2-oxo-3-methylbutanoate (2-oxoisovalerate), the penultimate precursor to L-isoleucine and L-valine, respectively.
  Evidence for the pathway: by sequence model
